EC 3.4.17.23: angiotensin-converting enzyme 2 (BRENDA) (part 2 of 10)
Reaction: angiotensin II + H2O = angiotensin-(1-7) + L-phenylalanine

Protein (continued):
- ACE2 (Q9BYF1); further papers [Uri 2014, Chen 2020, Cao 2020, Rutkowska-Zapala 2015, Batlle 2020, Cao 2019, Wang 2016, Zhang 2020, Xiao 2017, Qiu 2020, Cao 2016, Li 2005b, Low-Gan 2021, Antony 2021, Mehrabadi 2021, Cao 2021, Barros 2021, Aleksova 2021, Kiseleva 2021, Miller 2021, Piplani 2021, Ahmad 2021, Gutierrez-Chamorro 2021, Gutgsell 2022, Huang 2022]
- ACE2 (Q9BYF1); further papers [Lee 2022, Han 2022, Chen 2022, Baristaite 2022, Samanta 2022, Pei 2022, de Bruin 2022, Mishra 2022, AlGhamdi 2022, Shahbazi 2022, Celik 2022, Park 2022, Mannar 2022]
- ACE2 (Q9BYF1) (angiotensin-converting enzyme 2 precursor); Homo sapiens [Douglas 2004]
- ACE2 (Q9BYF1) (patients with hypertensive cardiopathy and nephropathy); Homo sapiens [Koka 2008]
- ACE2 (Q9BYF1) (precursor); Homo sapiens [Guo 2008]
- ACE2 (U5WHY8); Rhinolophus sinicus [Qiu 2020, Low-Gan 2021, Piplani 2021]
- ACE2 (V8NIH2); Ophiophagus hannah [Piplani 2021]
- B1PZW5; Sus scrofa [Zhang 2021]
- Bm91 (Q17248); Rhipicephalus microplus [Stoesser 2003]
- J9P7Y2; Canis lupus familiaris [Piplani 2021]
- W5PSB6; Ovis aries [Chen 2016]
- W6CG84; Capra hircus [Qiu 2020]

Reaction and mechanism:
- angiotensin II + H2O = angiotensin-(1-7) + L-phenylalanine (ACE2 catalytic efficiency is 400-fold higher with angiotensin II (18) as a substrate than with angiotensin I (110). ACE2 also efficiently hydrolyzes des-Arg9-bradykinin, but it does not hydrolyze bradykinin); Homo sapiens [Vickers 2002]
- angiotensin II + H2O = angiotensin-(1-7) + L-phenylalanine (a transmembrane glycoprotein with an extracellular catalytic domain. ACE2 functions as a carboxypeptidase, cleaving a single C-terminal residue from a distinct range of substrates); Homo sapiens [Lambert 2008a]

Natural substrates and products:
- ACE2 activation promotes antithrombotic activity. ACE2 is an ACE, EC 3.4.15.1, homologue; Mus musculus, Rattus norvegicus [Fraga-Silva 2010]
- ACE2 ectodomain shedding and/or sheddase(s) activation regulated by calmodulin is independent from the phorbol ester-induced shedding; Homo sapiens [Lai 2009]
- ACE2 is a crucial SARS-CoV receptor. SARS-CoV infections and the Spike protein of the SARS-CoV reduce ACE2 expression. Injection of SARS-CoV Spike into mice worsens acute lung failure in vivo that can be attenuated by blocking the renin-angiotensin pathway; Mus musculus [Kuba 2005]
- ACE2 is a terminal carboxypeptidase and the receptor for the SARS and NL63 coronaviruses. Soluble sACE2 acts as receptor binding SARS-CoV glycoprotein S pseudotyped FIV virus and blocks virus infection of target cells; Homo sapiens [Jia 2009]
- ACE2 is down-regulated and ACE is up-regulated in hypertensive nephropathy. Ang II, once released, can act to up-regulate ACE but down-regulate ACE2 via the AT1 receptor-mediated mechanism. Activation of the ERK1/2 and p38 MAP kinase pathway may represent a key mechanism by which Ang II down-regulates ACE2; Homo sapiens [Koka 2008]
- ACE2 is involved in the regulation of heart function, ACE 2 is a functional receptor for the coronavirus that causes the severe acute respiratory syndrome; Homo sapiens [Towler 2004]
- ACE2 plays a crucial role in liver fibrogenesis; Rattus norvegicus [Huang 2009]
- ACE2 plays a key role in pulmonary, cardiovascular and hypertensive and diabetic kidney diseases. ACE2 plays a pivotal role in maintaining a balanced status of the RAS synergistically with ACE by exerting counter-regulatory effects; Homo sapiens [Oudit 2009]
- ACE2 plays a pivotal role in the central regulation of blood pressure and volume homeostasis; Mus musculus [Feng 2008]
- ACE2 plays a protective role in organs directly related to hypertension and associated diseases; Homo sapiens [Ferreira. A.J.; Raizada 2008]
- a combination of ACE2 and ACE convert amyloid-beta protein 43 to amyloid-beta protein 40; Mus musculus [Liu 2014]
- angiotensin-converting enzyme 2: a functional receptor for SARS coronavirus; Chlorocebus aethiops [Kuhn 2004]
- presence of ACE2 alone is not sufficient for maintaining viral infection. Other virus receptors or coreceptors may be required in different tissues; Homo sapiens [To 2004]
- the affinity for Ang-I is poor in comparison with ACE, therefore the conversion of Ang-I to Ang-(1-9) is not of physiological importance, except maybe under conditions in which ACE activity is inhibited; Homo sapiens [Xia 2008]
- the enzyme has a function in blood pressure regulation, blood flow and fluid regulation. Loss of ACE2 impairs heart function; Homo sapiens [Danilczyk 2004]
- the enzyme is involved in diesease condition including hypertension, diabetes and cardiac function. ACE2 is the SARS virus receptor; Homo sapiens [Warner 2004]
- amyloid-beta protein 43 + H2O -> amyloid-beta protein 42 + ? (ACE2 converts amyloid-beta protein 43 to amyloid-beta protein 42 in mouse brain lysates); Mus musculus [Liu 2014]
- angiotensin I + H2O -> angiotensin-(1-9) + Leu; Homo sapiens, Rattus norvegicus, Rhipicephalus microplus [Yan 2003, Guy 2003, Donoghue 2000, Tikellis 2003, Dales 2002, Tipnis 2000, Vickers 2002, Huang 2003, Stoesser 2003, Benson 2004, Mehrabadi 2021]
- angiotensin I + H2O -> angiotensin-(1-9) + Leu (ACE2 contributes to the production of angiotensin(1-7) from angiotensin I in proximal straight tubule); Rattus norvegicus [Li 2005a]
- angiotensin I + H2O -> DRVYIHPFH + L-Leu; Homo sapiens [Rutkowska-Zapala 2015]
- angiotensin II + H2O -> angiotensin(1-7) + L-Phe; Mus musculus, Rattus norvegicus, Oryctolagus cuniculus, Homo sapiens [Kassiri 2009, Huang 2010, Zhao 2010, Masson 2009, Stewart 2009, Lin 2010, Coelho 2010, Mehrabadi 2021]
- angiotensin II + H2O -> angiotensin(1-7) + L-Phe (ACE2, a homologue of ACE, EC 3.4.15.1, converts angiotensin II into Ang(1-7). Ang(1-7) shows vasoprotective effects, serum autoantibodies to ACE2 predispose patients with connective tissue diseases to constrictive vasculopathy, pulmonary arterial hypertension, or persistent digital ischemia); Homo sapiens [Takahashi 2010]
- angiotensin II + H2O -> angiotensin(1-7) + L-Phe (angiotensin II has many adverse cardiovascular effects when acting through the AT1 receptor); Mus musculus, Rattus norvegicus [Fraga-Silva 2010]
- angiotensin II + H2O -> angiotensin(1-7) + L-Phe (high levels of angiotensin II induces pulmonary arterial hypertension); Rattus norvegicus [Han 2010]
- angiotensin II + H2O -> angiotensin(1-7) + L-Phe (product: Ang(1-7) is a vasodilator peptide); Mus musculus [Xia 2009]
- angiotensin II + H2O -> angiotensin(1-7) + L-Phe (product: Ang-(17) is a potential endogenous inhibitor of the classical renin-angiotensin system cascade); Homo sapiens [Lin 2010]
- angiotensin II + H2O -> angiotensin-(1-7) + L-Phe (the enzyme is involved in the renin angiotensin system); Homo sapiens [Clayton 2009]
- angiotensin II + H2O -> angiotensin-(1-7) + Phe (ACE2 is highly regulated at transcription. ACE2 plays a critical role in regulating the balance between vasoconstrictor and vasodilator effects within the RAS cascade. Angiotensin II may be a stimulus determining cardiac ACE2 gene expression, because either reduction in its levels or prevention of angiotensin II binding to the AT1 receptor increases ACE2 mRNA. ACE2 serves as the cellular entry point for severe acute respiratory syndrome (SARS) virus); Rattus norvegicus [Ferrario 2006]
- angiotensin II + H2O -> angiotensin-(1-7) + Phe (hepatic production of Ang-(1-7) is catalysed by ACE2); Rattus norvegicus [Herath. C.B.; Lubel 2009]
- angiotensin II + H2O -> angiotensin-(1-7) + Phe (the major role of ACE2 in Ang peptides metabolism is the production of Ang-(1-7). ACE2 also participates in the metabolism of other peptides non related to the renin-angiotensin system: apelin-13, neurotensin, kinetensin, dynorphin, [des-Arg9]-bradykinin, and [Lys-des-Arg9]-bradykinin); Homo sapiens [Xia 2008]
- angiotensin II + H2O -> angiotensin-(1-7) + Phe (the uteroplacental location of angiotensin (1-7) and ACE2 in pregnancy suggests an autocrine function of angiotensin(1-7) in the vasoactive regulation that characterizes placentation and establishes pregnancy); Homo sapiens [Valdes 2006]
- angiotensin II + H2O -> DRVYIHP + L-Phe; Homo sapiens [Rutkowska-Zapala 2015]
- QRPRLSHKGPMPF + H2O -> QRPRLSHKGPMP + L-Phe (i.e. apein(1-13)); Homo sapiens [Mehrabadi 2021]
- YGGFLRRIRPKLK + H2O -> YGGFLRRIRPKL + L-Lys (i.e. dynorphin A 1-13); Homo sapiens [Mehrabadi 2021]

Substrates and products:
- ACE2 functions as a carboxymonopeptidase with a preference for C-terminal Leu or Phe, ACE2 counterbalances the enzymatic actions of ACE, ACE2 does not metabolize bradykinin; Mus musculus, Rattus norvegicus [Keidar 2007]
- ACE2 functions predominantly as a carboxymonopeptidase with a substrate preference for hydrolysis between proline and a hydrophobic or basic C-terminal residue; Homo sapiens [Oudit 2009]
- angiotensin I is not a good substrate for recombinant human ACE2; Homo sapiens [Elased 2006]
- hydrolyses its substrates by removing a single amino acid from their respective C-terminal; Homo sapiens [Xia 2008]
- no activity with angiotensin (1-9) and angiotensin(1-7); Homo sapiens [Rice 2004]
- no hydrolysis of angiotensin (1-9), angiotensin (1-7), bradikinin, bradykinin(1-7), neurotensin(1-13); Homo sapiens [Warner 2004]
- the ACE2 ectodomain can be cleaved from the cell membrane and released into the extracellular milieu by stimulation of phorbol esters and ADAM17, calmodulin inhibits shedding of the ACE2 ectodomain from the membrane; Homo sapiens [Lambert 2008b]
- the requirements for ACE2 binding at the first position of a tetrapeptide substrate, i.e. fourth position from the Ang II C-terminus XHPF, are a preference for non-polar, hydrophobic or cyclic residues, with Val and Pro substitutions showing enhanced binding. No strict preference is observed at position two of the tetrapeptide IXPF. Apolar cyclic residues Phe and Pro are not tolerated at the position. Substitution of position three results in moderate increases in binding for Val, 77% and decreases for Ile. The only other functional group tolerated at this position is naphthalene. Peptides PYPF/PHVF/PYVF show almost equivalent ACE2 binding compared to full-length angiotensin II; Homo sapiens [Clayton 2015]
- (7-methoxycoumarin-4-yl)-acetyl-Ala-Pro-Lys(2,4-dinitrophenyl) + H2O -> (7-methoxycoumarin-4-yl)-acetyl-Ala-Pro + N6-(2,4-dinitrophenyl)-L-Lys; Homo sapiens [Lew 2008, Clayton 2015]
- (7-methoxycoumarin-4-yl)-acetyl-APK(2,4-dinitrophenyl) + H2O -> (7-methoxycoumarin-4-yl)-acetyl-AP + N6-(2,4-dinitrophenyl)-L-Lys; Homo sapiens [Guy 2008, Lambert 2008b]
- (7-methoxycoumarin-4-yl)-acetyl-APK(2,4-dinitrophenyl)-OH + H2O -> (7-methoxycoumarin-4-yl)-acetyl-AP + N6-(2,4-dinitrophenyl)-L-Lys; Rattus norvegicus [Joyner 2007]
- (7-methoxycoumarin-4-yl)-acetyl-Tyr-Val-Ala-Asp-Ala-Pro-Lys(2,4-dinitrophenyl)-OH + H2O -> (7-methoxycoumarin-4-yl)-acetyl-Tyr-Val-Ala-Asp-Ala-Pro + N6-(2,4-dinitrophenyl)-L-Lys; Homo sapiens [Deaton 2008]
- (7-methoxycoumarin-4-yl)-acetyl-YVADAPK-(2,4-dinitrophenyl)-OH + H2O -> (7-methoxycoumarin-4-yl)-acetyl-YVADAP + N6-(2,4-dinitrophenyl)-L-Lys; Mus musculus, Homo sapiens [Li 2008]
- (7-methoxycoumarin-4-yl)-YVADAPK-(2,4-dinitrophenyl)-OH + H2O -> (7-methoxycoumarin-4-yl)-YVADAP + N6-(2,4-dinitrophenyl)-L-lysine; Rattus norvegicus [Li 2008]
- (7-methoxycoumarin-4-yl)acetyl-Ala-Pro-Lys(2,4-dinitrophenyl) + H2O -> (7-methoxycoumarin-4-yl)acetyl-Ala-Pro + Lys(2,4-dinitrophenyl); Mus musculus [Sriramula 2017]
- (7-methoxycoumarin-4-yl)acetyl-Ala-Pro-Lys(2,4-dinitrophenyl) + H2O -> (7-methoxycoumarin-4-yl)acetyl-Ala-Pro + N6-(2,4-dinitrophenyl)-L-lysine; Homo sapiens [Warner 2005, Huentelman 2004]
- (7-methoxycoumarin-4-yl)acetyl-APK(2,4-dinitrophenyl) + H2O -> (7-methoxycoumarin-4-yl)acetyl-AP + N6-(2,4-dinitrophenyl)-L-lysine; Rattus norvegicus, Homo sapiens [Douglas 2004, Rella 2006]
- (7-methoxycoumarin-4-yl)acetyl-APK(2,4-dinitrophenyl)-OH + H2O -> (7-methoxycoumarin-4-yl)acetyl-AP + N6-(2,4-dinitrophenyl)-L-lysine (synthetic fluorogenic substrate); Homo sapiens [Guy 2003, Vickers 2002]
- (7-methoxycoumarin-4-yl)acetyl-APK-(2,4-dinitrophenyl)-OH + H2O -> ?; Homo sapiens [Takahashi 2010]
- (7-methoxycoumarin-4-yl)acetyl-APK-2,4-dinitrophenyl + H2O -> (7-methoxycoumarin-4-yl)acetyl-AP + N6-(2,4-dinitrophenyl)-L-lysine; Homo sapiens [Guy 2005]
- (7-methoxycoumarin-4-yl)acetyl-YVADAPK(2,4-dinitrophenyl)-OH + H2O -> (7-methoxycoumarin-4-yl)acetyl-YVADAP + N6-(2,4-dinitrophenyl)-L-lysine (synthetic fluorogenic caspase-1 substrate); Homo sapiens [Vickers 2002, Huang 2003]
- (des-Arg9)-bradykinin + H2O -> ?; Homo sapiens [Lambert 2008a]

References:
[Yan 2003] Yan, Z.H.; Ren, K.J.; Wang, Y.; Chen, S.; Brock, T.A.; Rege, A.A. Development of intramolecularly quenched fluorescent peptides as substrates of angiotensin-converting enzyme 2 (2003), Anal. Biochem., 312, 141-147.
[Guy 2003] Guy, J.L.; Jackson, R.M.; Acharya, K.R.; Sturrock, E.D.; Hooper, N.M.; Turner, A.J. Angiotensin-converting enzyme-2 (ACE2): comparative modeling of the active site, specificity requirements, and chloride dependence (2003), Biochemistry, 42, 13185-13192.
[Donoghue 2000] Donoghue, M.; Hsieh, F.; Baronas, E.; Godbout, K.; Gosselin, M.; Stagliano, N.; Donovan, M.; Woolf, B.; Robison, K.; Jeyaseelan, R.; Breitbart, R.E.; Acton, S. A novel angiotensin-converting enzyme-related carboxypeptidase (ACE2) converts angiotensin I to angiotensin 1-9 (2000), Circ. Res., 87, E1-9.
[Tikellis 2003] Tikellis, C.; Johnston, C.I.; Forbes, J.M.; Burns, W.C.; Burrell, L.M.; Risvanis, J.; Cooper, M.E. Characterization of renal angiotensin-converting enzyme 2 in diabetic nephropathy (2003), Hypertension, 41, 392-397.
[Dales 2002] Dales, N.A.; Gould, A.E.; Brown, J.A.; Calderwood, E.F.; Guan, B.; Minor, C.A.; Gavin, J.M.; Hales, P.; Kaushik, V.K.; Stewart, M.; Tummino, P.J.; Vickers, C.S.; Ocain, T.D.; Patane, M.A. Substrate-based design of the first class of angiotensin-converting enzyme-related carboxypeptidase (ACE2) inhibitors (2002), J. Am. Chem. Soc., 124, 11852-11853.
[Tipnis 2000] Tipnis, S.R.; Hooper, N.M.; Hyde, R.J.; Christie, G.; Karran, E.; Turner, A.J. A humen homolog of angiotensin converting enzyme - cloning and functional expression as a captopril-insensitive carboxypeptidase (2000), J. Biol. Chem., 275, 33238-33243.
[Vickers 2002] Vickers, C.; Hales, P.; Kaushik, V.; Dick, L.; Gavin, J.; Tang, J.; Godbout, K.; Parsons, T.; Baronas, E.; Hsieh, F.; Acton, S.; Patane, M.; Nichols, A.; Tummino, P. Hydrolysis of biological peptides by human angiotensin-converting enzyme-related carboxypeptidase (2002), J. Biol. Chem., 277, 14838-14843.
[Huang 2003] Huang, L.; Sexton, D.J.; Skogerson, K.; Devlin, M.; Smith, R.; Sanyal, I.; Parry, T.; Kent, R.; Enright, J.; Wu, Q.L.; Conley, G.; DeOliveira, D.; Morganelli, L.; Ducar, M.; Wescott, C.R.; Ladner, R.C. Novel peptide inhibitors of angiotensin-converting enzyme 2 (2003), J. Biol. Chem., 278, 15532-15540.
[Stoesser 2003] Stoesser, G.; Baker, W.; van den Broek, A.; Garcia-Pastor, M.; Kanz, C.; Kulikova, T.; Leinonen, R.; Lin Q.; Lombard, V.; Lopez, R.; Mancuso, R.; Nardone, F.; Stoehr, P.; Tuli, M.A.; Tzouvara, K.; Vaughan, R. The EMBL Nucleotide Sequence Database: major new developments (2003), Nucleic Acids Res., 31, 17-22.
[Benson 2004] Benson, D.A.; Karsch-Mizrachi, I.; Lipman, D.J.; Ostell, J.; Wheeler, D.L. GenBank: update (2004), Nucleic Acids Res., 32, D23-D26.
[Li 2005a] Li, N.; Zimpelmann, J.; Cheng, K.; Wilkins, J.A.; Burns, K.D. The role of angiotensin converting enzyme 2 in the generation of angiotensin 1-7 by rat proximal tubules (2005), Am. J. Physiol. Renal Physiol., 288, F353-F362.
[Rice 2004] Rice, G.I.; Thomas, D.A.; Grant, P.J.; Turner, A.J.; Hooper, N.M. Evaluation of angiotensin-converting enzyme (ACE), its homologue ACE2 and neprilysin in angiotensin peptide metabolism (2004), Biochem. J., 383, 45-51.
[Warner 2004] Warner, F.J.; Smith, A.I.; Hooper, N.M.; Turner, A.J. Angiotensin-converting enzyme-2: a molecular and cellular perspective (2004), Cell. Mol. Life Sci., 61, 2704-2713.
[Danilczyk 2004] Danilczyk, U.; Eriksson, U.; Oudit, G.Y.; Penninger, J.M. Physiological roles of angiotensin-converting enzyme 2 (2004), Cell. Mol. Life Sci., 61, 2714-2719.
[Kuhn 2004] Kuhn, J.H.; Li, W.; Choe, H.; Farzan, M. Angiotensin-converting enzyme 2: a functional receptor for SARS coronavirus (2004), Cell. Mol. Life Sci., 61, 2738-2743.
[Douglas 2004] Douglas, G.C.; OBryan, M.K.; Hedger, M.P.; Lee, D.K.; Yarski, M.A.; Smith, A.I.; Lew, R.A. The novel angiotensin-converting enzyme (ACE) homolog, ACE2, is selectively expressed by adult Leydig cells of the testis (2004), Endocrinology, 145, 4703-4711.
[Guy 2005] Guy, J.L.; Jackson, R.M.; Jensen, H.A.; Hooper, N.M.; Turner, A.J. Identification of critical active-site residues in angiotensin-converting enzyme-2 (ACE2) by site-directed mutagenesis (2005), FEBS J., 272, 3512-3520.
[Elased 2006] Elased, K.M.; Cunha, T.S.; Gurley, S.B.; Coffman, T.M.; Morris, M. New mass spectrometric assay for angiotensin-converting enzyme 2 activity (2006), Hypertension, 47, 1010-1017.
[Ferrario 2006] Ferrario, C.M. Angiotensin-converting enzyme 2 and angiotensin-(1-7): an evolving story in cardiovascular regulation (2006), Hypertension, 47, 515-521.
[Warner 2005] Warner, F.J.; Lew, R.A.; Smith, A.I.; Lambert, D.W.; Hooper, N.M.; Turner, A.J. Angiotensin-converting enzyme 2 (ACE2), but not ACE, is preferentially localized to the apical surface of polarized kidney cells (2005), J. Biol. Chem., 280, 39353-39362.
[To 2004] To, K.F.; Lo, A.W. Exploring the pathogenesis of severe acute respiratory syndrome (SARS): the tissue distribution of the coronavirus (SARS-CoV) and its putative receptor, angiotensin-converting enzyme 2 (ACE2) (2004), J. Pathol., 203, 740-743.
[Kuba 2005] Kuba, K.; Imai, Y.; Rao, S.; Gao, H.; Guo, F.; Guan, B.; Huan, Y.; Yang, P.; Zhang, Y.; Deng, W.; Bao, L.; Zhang, B.; Liu, G.; Wang, Z.; Chappell, M.; Liu, Y.; Zheng, D.; Leibbrandt, A.; Wada, T.; Slutsky, A.S.; Liu, D.; Qin, C.; Jiang, C.; Penninger, J.M. A crucial role of angiotensin converting enzyme 2 (ACE2) in SARS coronavirus-induced lung injury (2005), Nat. Med., 11, 875-879.
[Valdes 2006] Valdes, G.; Neves, L.A.; Anton, L.; Corthorn, J.; Chacon, C.; Germain, A.M.; Merrill, D.C.; Ferrario, C.M.; Sarao, R.; Penninger, J.; Brosnihan, K.B. Distribution of angiotensin-(1-7) and ACE2 in human placentas of normal and pathological pregnancies (2006), Placenta, 27, 200-207.
[Huentelman 2004] Huentelman, M.J.; Zubcevic, J.; Katovich, M.J.; Raizada, M.K. Cloning and characterization of a secreted form of angiotensin-converting enzyme 2 (2004), Regul. Pept., 122, 61-67.
[Li 2008] Li, X.; Molina-Molina, M.; Abdul-Hafez, A.; Uhal, V.; Xaubet, A.; Uhal, B.D. Angiotensin converting enzyme-2 is protective but downregulated in human and experimental lung fibrosis (2008), Am. J. Physiol. Lung Cell Mol. Physiol., 295, L178-185.
[Joyner 2007] Joyner, J.; Neves, L.A.; Granger, J.P.; Alexander, B.T.; Merrill, D.C.; Chappell, M.C.; Ferrario, C.M.; Davis, W.P.; Brosnihan, K.B. Temporal-spatial expression of ANG-(1-7) and angiotensin-converting enzyme 2 in the kidney of normal and hypertensive pregnant rats (2007), Am. J. Physiol. Regul. Integr. Comp. Physiol., 293, R169-R177.
[Lambert 2008a] Lambert, D.W.; Hooper, N.M.; Turner, A.J. Angiotensin-converting enzyme 2 and new insights into the renin-angiotensin system (2008), Biochem. Pharmacol., 75, 781-786.
[Deaton 2008] Deaton, D.N.; Gao, E.N.; Graham, K.P.; Gross, J.W.; Miller, A.B.; Strelow, J.M. Thiol-based angiotensin-converting enzyme 2 inhibitors: P1 modifications for the exploration of the S1 subsite (2008), Bioorg. Med. Chem. Lett., 18, 732-737.
[Keidar 2007] Keidar, S.; Kaplan, M.; Gamliel-Lazarovich, A. ACE2 of the heart: From angiotensin I to angiotensin (1-7) (2007), Cardiovasc. Res., 73, 463-469.
[Guy 2008] Guy, J.L.; Lambert, D.W.; Turner, A.J.; Porter, K.E. Functional angiotensin-converting enzyme 2 is expressed in human cardiac myofibroblasts (2008), Exp. Physiol., 93, 579-588.
[Lew 2008] Lew, R.A.; Warner, F.J.; Hanchapola, I.; Yarski, M.A.; Manohar, J.; Burrell, L.M.; Smith, A.I. Angiotensin-converting enzyme 2 catalytic activity in human plasma is masked by an endogenous inhibitor (2008), Exp. Physiol., 93, 685-693.
[Lambert 2008b] Lambert, D.W.; Clarke, N.E.; Hooper, N.M.; Turner, A.J. Calmodulin interacts with angiotensin-converting enzyme-2 (ACE2) and inhibits shedding of its ectodomain (2008), FEBS Lett., 582, 385-390.
[Rella 2006] Rella, M.; Rushworth, C.A.; Guy, J.L.; Turner, A.J.; Langer, T.; Jackson, R.M. Structure-based pharmacophore design and virtual screening for novel angiotensin converting enzyme 2 inhibitors (2006), J. Chem. Inf. Model., 46, 708-716.
[Guo 2008] Guo, H.; Guo, A.; Wang, C.; Yan, B.; Lu, H.; Chen, H. Expression of feline angiotensin converting enzyme 2 and its interaction with SARS-CoV S1 protein (2008), Res. Vet. Sci., 84, 494-496.
[Koka 2008] Koka, V.; Huang, X.R.; Chung, A.C.; Wang, W.; Truong, L.D.; Lan, H.Y. Angiotensin II up-regulates angiotensin I-converting enzyme (ACE), but down-regulates ACE2 via the AT1-ERK/p38 MAP kinase pathway (2008), Am. J. Pathol., 172, 1174-1183.
[Herath. C.B.; Lubel 2009] Herath. C.B.; Lubel, J.S.; Jia, Z.; Velkoska, E.; Casley, D.; Brown, L.; Tikellis, C.; Burrell, L.M.; Angus, P.W. Portal pressure responses and angiotensin peptide production in rat liver are determined by relative activity of angiotensin converting enzyme (ACE) and ACE2 (2009), Am. J. Physiol. Gastrointest. Liver Physiol., 297, G98-G106.
[Feng 2008] Feng, Y.; Yue, X.; Xia, H.; Bindom, S.M.; Hickman, P.J.; Filipeanu, C.M.; Wu, G.; Lazartigues, E. Angiotensin-converting enzyme 2 overexpression in the subfornical organ prevents the angiotensin II-mediated pressor and drinking responses and is associated with angiotensin II type 1 receptor downregulation (2008), Circ. Res., 102, 729-736.
[Lai 2009] Lai, Z.W.; Lew, R.A.; Yarski, M.A.; Mu, F.T.; Andrews, R.K.; Smith, A.I. The identification of a calmodulin-binding domain within the cytoplasmic tail of angiotensin-converting enzyme-2 (2009), Endocrinology, 150, 2376-2381.
[Huang 2009] Huang, Q.; Xie, Q.; Shi, C.C.; Xiang, X.G.; Lin, L.Y.; Gong, B.D.; Zhao, G.D.; Wang, H.; Jia, NN. Expression of angiotensin-converting enzyme 2 in CCL4-induced rat liver fibrosis (2009), Int. J. Mol. Med., 23, 717-723.
[Towler 2004] Towler, P.; Staker, B.; Prasad, S.G.; Menon, S.; Tang, J.; Parsons,T.; Ryan, D.; Fisher, M.; Williams, D.; Dales, N.A.; Patane, M.A.; Pantoliano, M.W. ACE2 X-ray structures reveal a large hinge-bending motion important for inhibitor binding and catalysis (2004), J. Biol. Chem., 279, 17996-18007.
[Ferreira. A.J.; Raizada 2008] Ferreira. A.J.; Raizada, M.K. Are we poised to target ACE2 for the next generation of antihypertensives? (2008), J. Mol. Med., 86, 685-690.
[Xia 2008] Xia, H.; Lazartigues, E. Angiotensin-converting enzyme 2 in the brain: properties and future directions (2008), J. Neurochem., 107, 1482-1494.
[Oudit 2009] Oudit, G.Y.; Imai, Y.; Kuba, K.; Scholey, J.W.; Penninger, J.M. The role of ACE2 in pulmonary diseases - relevance for the nephrologist. (2009), Nephrol. Dial. Transplant., 24, 1362-1365.
[Clayton 2009] Clayton, D.; Hanchapola, I.; Perlmutter, P.; Smith, A.I.; Aguilar, M.I. The active site specificity of angiotensin II converting enzyme 2 investigated through single and multiple residue changes and beta-amino acid substrate analogs (2009), Adv. Exp. Med. Biol., 611, 559-560.
[Jia 2009] Jia, H.P.; Look, D.C.; Tan, P.; Shi, L.; Hickey, M.; Gakhar, L.; Chappell, M.C.; Wohlford-Lenane, C.; McCray, P.B. Ectodomain shedding of angiotensin converting enzyme 2 in human airway epithelia (2009), Am. J. Physiol. Lung Cell Mol. Physiol., 297, L84-L96.
[Takahashi 2010] Takahashi, Y.; Haga, S.; Ishizaka, Y.; Mimori, A. Autoantibodies to angiotensin-converting enzyme 2 in patients with connective tissue diseases (2010), Arthritis Res. Ther., 12, R85.
[Kassiri 2009] Kassiri, Z.; Zhong, J.; Guo, D.; Basu, R.; Wang, X.; Liu, P.P.; Scholey, J.W.; Penninger, J.M.; Oudit, G.Y. Loss of angiotensin-converting enzyme 2 accelerates maladaptive left ventricular remodeling in response to myocardial infarction (2009), Circ. Heart Fail., 2, 446-455.
[Huang 2010] Huang, M.L.; Li, X.; Meng, Y.; Xiao, B.; Ma, Q.; Ying, S.S.; Wu, P.S.; Zhang, Z.S. Upregulation of angiotensin-converting enzyme (ACE) 2 in hepatic fibrosis by ACE inhibitors (2010), Clin. Exp. Pharmacol. Physiol., 37, e1-e6.
[Zhao 2010] Zhao, Y.; Yin, H.Q.; Yu, Q.T.; Qiao, Y.; Dai, H.Y.; Zhang, M.X.; Zhang, L.; Liu, Y.F.; Wang, L.C.; Liu, D.S.; Deng, B.P.; Zhang, Y.H.; Pang, C.M.; Song, H.D.; Qu, X.; Jiang, H.; Liu, C.X.; Lu, X.T.; Liu, B.; Gao, F.; Dong, B. ACE2 overexpression improves left ventricular remodeling and function in rats with myocardial infarction (2010), Hum. Gene Ther., 21, 1545-1554.
[Xia 2009] Xia, H.; Feng, Y.; Obr, T.D.; Hickman, P.J.; Lazartigues, E. Angiotensin II type 1 receptor-mediated reduction of angiotensin-converting enzyme 2 activity in the brain impairs baroreflex function in hypertensive mice (2009), Hypertension, 53, 210-216.
[Masson 2009] Masson, R.; Nicklin, S.A.; Craig, M.A.; McBride, M.; Gilday, K.; Gregorevic, P.; Allen, J.M.; Chamberlain, J.S.; Smith, G.; Graham, D.; Dominiczak, A.F.; Napoli, C.; Baker, A.H. Onset of experimental severe cardiac fibrosis is mediated by overexpression of angiotensin-converting enzyme 2 (2009), Hypertension, 53, 694-700.
[Stewart 2009] Stewart, J.M.; Ocon, A.J.; Clarke, D.; Taneja, I.; Medow, M.S. Defects in cutaneous angiotensin-converting enzyme 2 and angiotensin-(1-7) production in postural tachycardia syndrome (2009), Hypertension, 53, 767-774.
[Fraga-Silva 2010] Fraga-Silva, R.A.; Sorg, B.S.; Wankhede, M.; Dedeugd, C.; Jun, J.Y.; Baker, M.B.; Li, Y.; Castellano, R.K.; Katovich, M.J.; Raizada, M.K.; Ferreira, A.J. ACE2 activation promotes antithrombotic activity (2010), Mol. Med., 16, 210-215.
[Lin 2010] Lin, C.S.; Pan, C.H.; Wen, C.H.; Yang, T.H.; Kuan, T.C. Regulation of angiotensin converting enzyme II by angiotensin peptides in human cardiofibroblasts (2010), Peptides, 31, 1334-1340.
[Coelho 2010] Coelho, M.S.; Lopes, K.L.; Freitas, R.d.e.A.; de Oliveira-Sales, E.B.; Bergasmaschi, C.T.; Campos, R.R.; Casarini, D.E.; Carmona, A.K.; Araujo, M.d.a..S.; Heimann, J.C.; Dolnikoff, M.S. High sucrose intake in rats is associated with increased ACE2 and angiotensin-(1-7) levels in the adipose tissue (2010), Regul. Pept., 162, 61-67.
[Han 2010] Han, S.X.; He, G.M.; Wang, T.; Chen, L.; Ning, Y.Y.; Luo, F.; An, J.; Yang, T.; Dong, J.J.; Liao, Z.L.; Xu, D.; Wen, F.Q. Losartan attenuates chronic cigarette smoke exposure-induced pulmonary arterial hypertension in rats: possible involvement of angiotensin-converting enzyme-2 (2010), Toxicol. Appl. Pharmacol., 245, 100-107.
[Liu 2014] Liu, S.; Liu, J.; Miura, Y.; Tanabe, C.; Maeda, T.; Terayama, Y.; Turner, A.J.; Zou, K.; Komano, H. Conversion of Abeta43 to Abeta40 by the successive action of angiotensin-converting enzyme 2 and angiotensin-converting enzyme (2014), J. Neurosci. Res., 92, 1178-1186.
[Uri 2014] Uri, K.; Fagyas, M.; Manyine Siket, I.; Kertesz, A.; Csanadi, Z.; Sandorfi, G.; Clemens, M.; Fedor, R.; Papp, Z.; Edes, I.; Toth, A.; Lizanecz, E. New perspectives in the renin-angiotensin-aldosterone system (RAAS) IV: circulating ACE2 as a biomarker of systolic dysfunction in human hypertension and heart failure (2014), PLoS ONE, 9, e87845.
[Chen 2020] Chen, Y.; Guo, Y.; Pan, Y.; Zhao, Z. Structure analysis of the receptor binding of 2019-nCoV (2020), Biochem. Biophys. Res. Commun., 525, 135-140.
[Cao 2020] Cao, Y.; Li, L.; Feng, Z.; Wan, S.; Huang, P.; Sun, X.; Wen, F.; Huang, X.; Ning, G.; Wang, W. Comparative genetic analysis of the novel coronavirus (2019-nCoV/SARS-CoV-2) receptor ACE2 in different populations (2020), Cell Discov., 6, 11 .
[Rutkowska-Zapala 2015] Rutkowska-Zapala, M.; Suski, M.; Szatanek, R.; Lenart, M.; Weglarczyk, K.; Olszanecki, R.; Grodzicki, T.; Strach, M.; Gasowski, J.; Siedlar, M. Human monocyte subsets exhibit divergent angiotensin I-converting activity (2015), Clin. Exp. Immunol., 181, 126-132 .
[Batlle 2020] Batlle, D.; Wysocki, J.; Satchell, K. Soluble angiotensin-converting enzyme 2 a potential approach for coronavirus infection therapy? (2020), Clin. Sci., 134, 543-545 .
[Cao 2019] Cao, X.; Song, L.; Zhang, Y.; Li, Q.; Shi, T.; Yang, F.; Yuan, M.; Xin, Z.; Yang, J. Angiotensin-converting enzyme 2 inhibits endoplasmic reticulum stress-associated pathway to preserve nonalcoholic fatty liver disease (2019), Diabetes Metab. Res. Rev., 35, e3123 .
[Clayton 2015] Clayton, D.; Hanchapola, I.; Thomas, W.; Widdop, R.; Smith, A.; Perlmutter, P.; Aguilar, M. Structural determinants for binding to angiotensin converting enzyme 2 (ACE2) and angiotensin receptors 1 and 2 (2015), Front. Pharmacol., 6, 005 .
[Wang 2016] Wang, W.; McKinnie, S.; Farhan, M.; Paul, M.; McDonald, T.; McLean, B.; Llorens-Cortes, C.; Hazra, S.; Murray, A.; Vederas, J.; Oudit, G. Angiotensin-converting enzyme 2 metabolizes and partially inactivates pyr-apelin-13 and apelin-17 Physiological effects in the cardiovascular system (2016), Hypertension, 68, 365-377 .
[Zhang 2020] Zhang, H.; Penninger, J.; Li, Y.; Zhong, N.; Slutsky, A. Angiotensin-converting enzyme 2 (ACE2) as a SARS-CoV-2 receptor molecular mechanisms and potential therapeutic target (2020), Intensive Care Med., 46, 586-590.
[Xiao 2017] Xiao, F.; Burns, K.D. Measurement of angiotensin converting enzyme 2 activity in biological fluid (ACE2) (2017), Methods Mol. Biol., 1527, 101-115 .
[Sriramula 2017] Sriramula, S.; Pedersen, K.B.; Xia, H.; Lazartigues, E. Determining the enzymatic activity of angiotensin-converting enzyme 2 (ACE2) in brain tissue and cerebrospinal fluid using a quenched fluorescent substrate (2017), Methods Mol. Biol., 1527, 117-126 .
[Qiu 2020] Qiu, Y.; Zhao, Y.B.; Wang, Q.; Li, J.Y.; Zhou, Z.J.; Liao, C.H.; Ge, X.Y. Predicting the angiotensin converting enzyme 2 (ACE2) utilizing capability as the receptor of SARS-CoV-2 (2020), Microbes Infect., 22, 221-225.
[Chen 2016] Chen, K.; Bi, J.; Su, Y.; Chappell, M.; Rose, J. Sex-specific changes in renal angiotensin-converting enzyme and angiotensin-converting enzyme 2 gene expression and enzyme activity at birth and over the first year of life (2016), Reprod. Sci., 23, 200-210 .
[Cao 2016] Cao, X.; Yang, F.; Shi, T.; Yuan, M.; Xin, Z.; Xie, R.; Li, S.; Li, H.; Yang, J.K. Angiotensin-converting enzyme 2/angiotensin-(1-7)/Mas axis activates Akt signaling to ameliorate hepatic steatosis (2016), Sci. Rep., 6, 21592 .
[Li 2005b] Li, F.; Li, W.; Farzan, M.; Harrison, S.C. Structure of SARS coronavirus spike receptor-binding domain complexed with receptor (2005), Science, 309, 1864-1868 .
[Zhang 2021] Zhang, Y.; Niu, G.; Flisikowska, T.; Schnieke, A.; Flisikowski, K. A tissue- and gender-specific regulation of the SARS-CoV-2 receptor ACE2 by p53 in pigs (2021), Biochem. Biophys. Res. Commun., 553, 25-29 .
[Low-Gan 2021] Low-Gan, J.; Huang, R.; Kelley, A.; Jenkins, G.W.; McGregor, D.; Smider, V.V. Diversity of ACE2 and its interaction with SARS-CoV-2 receptor binding domain (2021), Biochem. J., 478, 3671-3684 .
[Antony 2021] Antony, P.; Vijayan, R. Role of SARS-CoV-2 and ACE2 variations in COVID-19 (2021), Biomed. J., 44, 235-244 .
[Mehrabadi 2021] Mehrabadi, M.E.; Hemmati, R.; Tashakor, A.; Homaei, A.; Yousefzadeh, M.; Hemati, K.; Hosseinkhani, S. Induced dysregulation of ACE2 by SARS-CoV-2 plays a key role in COVID-19 severity (2021), Biomed. Pharmacother., 137, 111363 .
[Cao 2021] Cao, W.; Dong, C.; Kim, S.; Hou, D.; Tai, W.; Du, L.; Im, W.; Zhang, X.F. Biomechanical characterization of SARS-CoV-2 spike RBD and human ACE2 protein-protein interaction (2021), Biophys. J., 120, 1011-1019 .
[Barros 2021] Barros, E.; Casalino, L.; Gaieb, Z.; Dommer, A.; Wang, Y.; Fallon, L.; Raguette, L.; Belfon, K.; Simmerling, C.; Amaro, R. The flexibility of ACE2 in the context of SARS-CoV-2 infection (2021), Biophys. J., 120, 1072-1084 .
[Aleksova 2021] Aleksova, A.; Gagno, G.; Sinagra, G.; Beltrami, A.P.; Janjusevic, M.; Ippolito, G.; Zumla, A.; Fluca, A.L.; Ferro, F. Effects of SARS-CoV-2 on cardiovascular system the dual role of angiotensin-converting enzyme 2 (ACE2) as the virus receptor and homeostasis regulator-review (2021), Int. J. Mol. Sci., 22, 4526 .
[Kiseleva 2021] Kiseleva, A.A.; Troisi, E.M.; Hensley, S.E.; Kohli, R.M.; Epstein, J.A. SARS-CoV-2 spike protein binding selectively accelerates substrate-specific catalytic activity of ACE2 (2021), J. Biochem., 170, 299-306 .
[Miller 2021] Miller, A.; Leach, A.; Thomas, J.; McAndrew, C.; Bentley, E.; Mattiuzzo, G.; John, L.; Mirazimi, A.; Harris, G.; Gamage, N.; Carr, S.; Ali, H.; Van Montfort, R.; Rabbitts, T. A super-potent tetramerized ACE2 protein displays enhanced neutralization of SARS-CoV-2 virus infection (2021), Sci. Rep., 11, 10617 .
[Piplani 2021] Piplani, S.; Singh, P.K.; Winkler, D.A.; Petrovsky, N. In silico comparison of SARS-CoV-2 spike protein-ACE2 binding affinities across species and implications for virus origin (2021), Sci. Rep., 11, 13063 .
[Ahmad 2021] Ahmad, I.; Pawara, R.; Surana, S.; Patel, H. The Repurposed ACE2 Inhibitors SARS-CoV-2 entry blockers of covid-19 (2021), Top. Curr. Chem., 379, 40 .
[Gutierrez-Chamorro 2021] Gutierrez-Chamorro, L.; Riveira-Munoz, E.; Barrios, C.; Palau, V.; Nevot, M.; Pedreno-Lopez, S.; Senserrich, J.; Massanella, M.; Clotet, B.; Cabrera, C.; Mitja, O.; Crespo, M.; Pascual, J.; Riera, M.; Ballana, E. SARS-CoV-2 infection modulates ACE2 function and subsequent inflammatory responses in swabs and plasma of COVID-19 patients (2021), Viruses, 13, 1715 .
[Gutgsell 2022] Gutgsell, A.; Gunnarsson, A.; Forssen, P.; Gordon, E.; Fornstedt, T.; Geschwindner, S. Biosensor-enabled deconvolution of the avidity-induced affinity enhancement for the SARS-CoV-2 spike protein and ACE2 interaction (2022), Anal. Chem., 94, 1187-1194 .
[Huang 2022] Huang, Y.; Harris, B.; Minami, S.; Jung, S.; Shah, P.; Nandi, S.; McDonald, K.; Faller, R. SARS-CoV-2 spike binding to ACE2 is stronger and longer ranged due to glycan interaction (2022), Biophys. J., 121, 79-90 .
[Lee 2022] Lee, J.H.; Lee, Y.; Lee, S.K.; Kim, J.; Lee, C.S.; Kim, N.H.; Kim, H.G. Versatile role of ACE2-based biosensors for detection of SARS-CoV-2 variants and neutralizing antibodies (2022), Biosens. Bioelectron., 203, 114034 .
[Han 2022] Han, P.; Li, L.; Liu, S.; Wang, Q.; Zhang, D.; Xu, Z.; Han, P.; Li, X.; Peng, Q.; Su, C.; Huang, B.; Li, D.; Zhang, R.; Tian, M.; Fu, L.; Gao, Y.; Zhao, X.; Liu, K.; Qi, J.; Gao, G.F.; Wang, P. Receptor binding and complex structures of human ACE2 to spike RBD from omicron and delta SARS-CoV-2 (2022), Cell, 185, 630-640.e10 .
[Chen 2022] Chen, P.; Wang, J.; Xu, X.; Li, Y.; Zhu, Y.; Li, X.; Li, M.; Hao, P. Molecular dynamic simulation analysis of SARS-CoV-2 spike mutations and evaluation of ACE2 from pets and wild animals for infection risk (2022), Comput. Biol. Chem., 96, 107613 .
[Baristaite 2022] Baristaite, G.; Gurwitz, D. Estradiol reduces ACE2 and TMPRSS2 mRNA levels in A549 human lung epithelial cells (2022), Drug Dev. Res., 2022, 1-6 .
[Samanta 2022] Samanta, A.; Alam, S.; Ali, S.; Hoque, M. Analyzing the interaction of human ACE2 and RBD of spike protein of SARS-CoV-2 in perspective of Omicron variant (2022), EXCLI J., 21, 610-620 .
[Pei 2022] Pei, G.; Xu, W.; Lan, J.; Wang, X.; Li, P. CEBIT screening for inhibitors of the interaction between SARS-CoV-2 spike and ACE2 (2022), Fundam. Res., 2, 562-569 .
[de Bruin 2022] de Bruin, N.; Schneider, A.K.; Reus, P.; Talmon, S.; Ciesek, S.; Bojkova, D.; Cinatl, J.; Lodhi, I.; Charlesworth, B.; Sinclair, S.; Pennick, G.; Laughey, W.F.; Gribbon, P.; Kannt, A.; Schiffmann, S. Ibuprofen, flurbiprofen, etoricoxib or paracetamol do not influence ACE2 expression and activity in vitro or in mice and do not exacerbate in-vitro SARS-CoV-2 infection (2022), Int. J. Mol. Sci., 23, 1049 .
[Mishra 2022] Mishra, L.; Bandyopadhyay, T. Unbinding of hACE2 and inhibitors from the receptor binding domain of SARS-CoV-2 spike protein (2022), J. Biomol. Struct. Dyn., 2022, 1-20 .
[AlGhamdi 2022] AlGhamdi, N.A.; Alsuwat, H.S.; Borgio, J.F.; AbdulAzeez, S. Emerging of composition variations of SARS-CoV-2 spike protein and human ACE2 contribute to the level of infection in silico approaches (2022), J. Biomol. Struct. Dyn., 40, 2635-2646 .
[Shahbazi 2022] Shahbazi, B.; Mafakher, L.; Teimoori-Toolabi, L. Different compounds against Angiotensin-Converting Enzyme 2 (ACE2) receptor potentially containing the infectivity of SARS-CoV-2 an in silico study (2022), J. Mol. Model., 28, 82 .
[Celik 2022] Celik, I.; Khan, A.; Dwivany, F.; Fatimawal, F.; Wei, D.; Tallei, T. Computational prediction of the effect of mutations in the receptor-binding domain on the interaction between SARS-CoV-2 and human ACE2 (2022), Mol. Divers., FEHLT, 0000 .
[Park 2022] Park, G.C.; Bang, S.Y.; Lee, H.W.; Choi, K.U.; Kim, J.M.; Shin, S.C.; Cheon, Y.I.; Sung, E.S.; Lee, M.; Lee, J.C.; Kim, H.S.; Lee, B.J. ACE2 and TMPRSS2 immunolocalization and oral manifestations of COVID-19 (2022), Oral Dis., 2022, 1-9 .
[Mannar 2022] Mannar, D.; Saville, J.; Zhu, X.; Srivastava, S.; Berezuk, A.; Tuttle, K.; Marquez, A.; Sekirov, I.; Subramaniam, S. SARS-CoV-2 Omicron variant Antibody evasion and cryo-EM structure of spike protein-ACE2 complex (2022), Science, 375, 760-764 .